Type: small molecule
Organism: Homo sapiens

Curated causal relations that act on it:
- GMPS (GMP synthase [glutamine-hydrolyzing]) up-regulates the quantity of [this small molecule] by chemical modification.
  Evidence (PMID 6698284; Homo sapiens): The de novo synthesis of guanosine monophosphate (GMP) involves the oxidation of inosine monophosphate (IMP) to xanthosine monophosphate (XMP) followed by amination to GMP. This latter reaction is catalyzed by GMP synthetase. (XMP: I.-glutamine amidoligase (AMP) EC 6.3.5.2).
- 5'-xanthylic acid (small molecule) up-regulates the quantity of [this small molecule] as its precursor.
  Evidence (PMID 6698284; Homo sapiens): The de novo synthesis of guanosine monophosphate (GMP) involves the oxidation of inosine monophosphate (IMP) to xanthosine monophosphate (XMP) followed by amination to GMP. This latter reaction is catalyzed by GMP synthetase. (XMP: I.-glutamine amidoligase (AMP) EC 6.3.5.2).
- L-glutamine zwitterion (small molecule) up-regulates the quantity of [this small molecule] as its precursor.
  Evidence (PMID 6698284; Homo sapiens): The de novo synthesis of guanosine monophosphate (GMP) involves the oxidation of inosine monophosphate (IMP) to xanthosine monophosphate (XMP) followed by amination to GMP. This latter reaction is catalyzed by GMP synthetase. (XMP: I.-glutamine amidoligase (AMP) EC 6.3.5.2).

Regulated entity: guanosine 5'-monophosphate
Identifier: CHEBI:17345